Reaction: 1,2-Diacyl-sn-glycerol(14:0/18:1(9Z)) (MNXM1091503) + H2O (WATER) = 1-acylglycerol (14:0) (MNXM1093332) + (9Z)-octadecenoate (MNXM1364393)
Not balanced or not checked.
Compounds:
- 1,2-Diacyl-sn-glycerol(14:0/18:1(9Z)) (MNXM1091503; biggM:12dgr1401819Z)
- H2O (WATER; mnx:WATER), H2O, charge 0, SMILES [H]O[H]
- 1-acylglycerol (14:0) (MNXM1093332; biggM:mag140)
- (9Z)-octadecenoate (MNXM1364393; chebi:30823), C18H33O2, charge -1, SMILES CCCCCCCC/C=C\CCCCCCCC(=O)[O-]

The same reaction in each source database:
- BiGG: H+ + Octadecenoate (n-C18:1) + 1-acylglycerol (14:0) = H2O H2O + 1,2-Diacyl-sn-glycerol(14:0/18:1(9Z))

Names: Diacylglycerol acylhydrolase (14:0/18:1(9Z))

Source identifiers: BiGG DAGAH_MYRS_OLE_c
MetaNetX MNXR155529
